Organism: Psychrobacter cryohalolentis (strain ATCC BAA-1226 / DSM 17306 / VKM B-2378 / K5)

Sub-pathway: glycine from L-serine
Step 1 of 1: Serine hydroxymethyltransferase, gene glyA (Pcryo_0318), UniProt Q1QE01, EC 2.1.2.1
  (6R)-5,10-methylene-5,6,7,8-tetrahydrofolate + glycine + H2O = (6S)-5,6,7,8-tetrahydrofolate + L-serine [RHEA:15481]
  Cofactors: pyridoxal 5'-phosphate
  Location: Cytoplasm
  Function: Catalyzes the reversible interconversion of serine and glycine with tetrahydrofolate (THF) serving as the one-carbon carrier. This reaction serves as the major source of one-carbon groups required for the biosynthesis of purines, thymidylate, methionine, and other important biomolecules. Also exhibits THF-independent aldolase activity toward beta-hydroxyamino acids, producing glycine and aldehydes, via a retro-aldol mechanism.
  Evidence for the pathway: by sequence model

Pathway: glycine biosynthesis (amino-acid biosynthesis) in Psychrobacter cryohalolentis (strain ATCC BAA-1226 / DSM 17306 / VKM B-2378 / K5).
